Reaction: UMP + Undecaprenyl-diphospho-N-acetylmuramoyl-L-alanyl-D-glutamyl-L-lysyl- D-alanyl-D-alanine = Undecaprenyl phosphate + UDP-N-acetylmuramoyl-L-alanyl-D-glutamyl-L-lysyl-D-alanyl-D-alanine
Not balanced or not checked.
Compounds:
- UMP (MNXM1104823; chebi:57865), C9H11N2O9P, charge -2, SMILES O=C1C=CN([C@@H]2O[C@H](COP(=O)([O-])[O-])[C@@H](O)[C@H]2O)C(=O)N1
- Undecaprenyl-diphospho-N-acetylmuramoyl-L-alanyl-D-glutamyl-L-lysyl- D-alanyl-D-alanine (MNXM88515; sabiorkM:8238), C86H143N7O21P2, charge 0, SMILES CC(C)=CCC/C(C)=C/CC/C(C)=C/CC/C(C)=C/CC/C(C)=C/CC/C(C)=C/CC/C(C)=C/CC/C(C)=C/CC/C(C)=C/CC/C(C)=C/CC/C(C)=C/COP(=O)(O)OP(=O)(O)O[C@H]1O[C@H](CO)[C@@H](O)[C@H](OC(C)C(O)=N[C@@H](C)C(O)=N[C@H](CCC(=O)O)C(O)=N[C@@H](CCCCN)C(O)=N[C@H](C)C(O)=N[C@H](C)C(=O)O)[C@H]1N=C(C)O
- Undecaprenyl phosphate (MNXM733031; biggM:udcpp), C55H90O4P, charge -1, SMILES CC(C)=CCCC(C)=CCCC(C)=CCCC(C)=CCCC(C)=CCCC(C)=CCCC(C)=CCCC(C)=CCCC(C)=CCCC(C)=CCCC(C)=CCOP(=O)([O-])O
- UDP-N-acetylmuramoyl-L-alanyl-D-glutamyl-L-lysyl-D-alanyl-D-alanine (MNXM740294; biggM:uAgla)

The same reaction in each source database:
- BiGG: UMP C9H11N2O9P + Undecaprenyl-diphospho-N-acetylmuramoyl-L-alanyl-D-glutamyl-L-lysyl-D-alanyl-D-alanine = Undecaprenyl phosphate + UDP-N-acetylmuramoyl-L-alanyl-D-glutamyl-L-lysyl-D-alanyl-D-alanine

Names: Phospho N acetylmuramoyl pentapeptide transferase alpha glutamate; phospho-N-acetylmuramoyl-pentapeptide-transferase
EC numbers: 2.7.8.13 (phospho-N-acetylmuramoyl-pentapeptide-transferase)
Source identifiers: BiGG PAPPT1
MetaNetX MNXR151723
